L-methionine degradation III

3 reactions in ModelSEED biochemistry, ordered through shared intermediates.

1. methionine--phenylpyruvate transaminase (rxn11200): L-Phenylalanine + 4-methylthio 2-oxobutyrate <=> L-Methionine + Phenylpyruvate. EC 2.6.1.28; dG'0 2.0 +/- 0.7 kcal/mol (eQuilibrator)
2. RXN-7704.c (rxn11345): H+ + 4-methylthio 2-oxobutyrate => CO2 + MTAL
3. RXN-7706.c (rxn24405): NAD + 3-hydroxypropyl methyl sulfide <=> NADH + H+ + MTAL. EC 1.1.1.1; dG'0 6.9 +/- 0.3 kcal/mol (eQuilibrator)

Classes: L-methionine Degradation; Proteinogenic Amino Acid Degradation; Amino Acid Degradation; Degradation/Utilization/Assimilation